# prephenate,acceptor:2-(all-trans-polyprenyl)phenol oxidoreductase (6-hydroxylating)
KEGG reaction R13439

[Equation]
2-Polyprenylphenol + Prephenate + Acceptor <=> 2-Polyprenyl-6-hydroxyphenol + Phenylpyruvate + CO2 + Reduced acceptor

[Compounds]
  CO2 (C00011, CO2)
  Acceptor (C00028)
  Reduced acceptor (C00030)
  Phenylpyruvate (C00166, C9H8O3)
  Prephenate (C00254, C10H10O6)
  2-Polyprenylphenol (C05807, C11H14O(C5H8)n)
  2-Polyprenyl-6-hydroxyphenol (C17551, C11H14O2(C5H8)n)

[Substrate-product pairs]
  2-Polyprenylphenol / 2-Polyprenyl-6-hydroxyphenol (RC00046)

[Pathways]
  Ubiquinone and other terpenoid-quinone biosynthesis (map00130)
  Metabolic pathways (map01100)
  Biosynthesis of secondary metabolites (map01110)
  Biosynthesis of cofactors (map01240)

[Modules]
  Ubiquinone biosynthesis, O2-independent, prokaryotes, chorismate (+ polyprenyl-PP) => ubiquinol (M00989)

[Enzymes]
  2-(all-trans-polyprenyl)phenol 6-hydroxylase (prephenate) (EC 1.97.1.15)

[Orthologs]
  2-(all-trans-polyprenyl)phenol 6-hydroxylase (prephenate) UbiU (ubiU, K24844): E. coli ubiU
  2-(all-trans-polyprenyl)phenol 6-hydroxylase (prephenate) UbiV (ubiV, K24845): E. coli ubiV

[Comment]
  general reaction
